COL5A1: pathway-derived functional interactions
Reactome functional interaction network. Organism: Homo sapiens.

COL5A1 acts on [catalysis, same complex] FYN.
COL5A1 is acted on by [activation, catalysis] PCOLCE.
COL5A1 is acted on by [activation] PCOLCE2.
COL5A1 is acted on by [catalysis, same complex, shared input] PTK2, PTK2B.
COL5A1 is acted on by [catalysis] ADAMTS14, ADAMTS2, ADAMTS3, BMP1, CRTAP, P3H1, PPIB, TLL1.
COL5A1 is acted on by [expression control] TFAP2C.
COL5A1 is functionally linked, without direction, to [same complex, shared input] ACTB, ACTBL2, ACTG1, ACTN1, ACTN2, ACTN4, CAV1, COL5A2, COL5A3, DMBT1, FLNA, FLNB, ITGA1, ITGA10, ITGA11, ITGA2, ITGA2B, ITGA3, ITGA4, ITGA5, ITGA6, ITGA7, ITGA8, ITGA9, ITGAD, ITGAE, ITGAL, ITGAM, ITGAV, ITGAX, ITGB1, ITGB2, ITGB4, ITGB5, ITGB6, ITGB7, ITGB8, ITGBL1, SERPINH1, VCL.
COL5A1 is functionally linked, without direction, to [same complex] FN1, LAMA1, LAMA2, LAMA3, LAMA4, LAMA5, LAMB1, LAMB2, LAMB3, LAMB4, LAMC1, LAMC2, LAMC3, NTN4.
COL5A1 is functionally linked, without direction, to [shared input] LIMS1, PARVA, PARVB.